MNXR168873: acyl-CoA (8-3)-desaturase

Reaction: 2 Fe(II)-[cytochrome b5] (MNXM1090125) + (8Z,11Z,14Z)-eicosatrienoyl-CoA (MNXM1104037) + O2 (MNXM735438) = 2 Fe(III)-[cytochrome b5] (MNXM1090126) + (5Z,8Z,11Z,14Z)-eicosatetraenoyl-CoA (MNXM1104493) + 2 H2O (WATER)
Not balanced or not checked.
Compounds:
- Fe(II)-[cytochrome b5] (MNXM1090125; rheaG:10438)
- (8Z,11Z,14Z)-eicosatrienoyl-CoA (MNXM1104037; chebi:74264), C41H64N7O17P3S, charge -4, SMILES CCCCC/C=C\C/C=C\C/C=C\CCCCCCC(=O)SCCNC(=O)CCNC(=O)[C@H](O)C(C)(C)COP(=O)([O-])OP(=O)([O-])OC[C@H]1O[C@@H](N2C=NC3=C2N=CN=C3N)[C@H](O)[C@@H]1OP(=O)([O-])[O-]
- O2 (MNXM735438; chebi:15379), O2, charge 0, SMILES O=O
- Fe(III)-[cytochrome b5] (MNXM1090126; rheaG:10439)
- (5Z,8Z,11Z,14Z)-eicosatetraenoyl-CoA (MNXM1104493; chebi:57368), C41H62N7O17P3S, charge -4, SMILES CCCCC/C=C\C/C=C\C/C=C\C/C=C\CCCC(=O)SCCNC(=O)CCNC(=O)[C@H](O)C(C)(C)COP(=O)([O-])OP(=O)([O-])OC[C@H]1O[C@@H](N2C=NC3=C2N=CN=C3N)[C@H](O)[C@@H]1OP(=O)([O-])[O-]
- H2O (WATER; mnx:WATER), H2O, charge 0, SMILES [H]O[H]
EC numbers: 1.14.19.44 (acyl-CoA (8-3)-desaturase)

The same reaction in each source database:
- Rhea 46424: (8Z,11Z,14Z)-eicosatrienoyl-CoA + 2 Fe(II)-[cytochrome b5] + O2 + 2 H(+) = (5Z,8Z,11Z,14Z)-eicosatetraenoyl-CoA + 2 Fe(III)-[cytochrome b5] + 2 H2O
